EC 2.5.1.35: aspulvinone dimethylallyltransferase

Class: Transferases (EC 2.-.-.-) > Transferring alkyl or aryl groups, other than methyl groups (EC 2.5.-.-) > Transferring alkyl or aryl groups, other than methyl groups (EC 2.5.1.-)
Reaction catalysed:
- aspulvinone E + 2 dimethylallyl diphosphate = aspulvinone H + 2 diphosphate
Rhea reactions: aspulvinone E + 2 dimethylallyl diphosphate = aspulvinone H + 2 diphosphate (RHEA:13809)
Comments:
- Will also use as acceptor aspulvinone G, a hydroxylated derivative of the complex phenolic pigment aspulvinone E.
Pathways recorded on its proteins:
- Secondary metabolite biosynthesis (1)

Swiss-Prot proteins (1 in 1 organisms):
- Aspergillus terreus (strain NIH 2624 / FGSC A1156): abpB (Q0CX54)
